(4S)-4-hydroxypentanoyl-CoA + ATP = (4S)-4-phosphopentanoyl-CoA + ADP + H(+)
Rhea reaction RHEA:88295

Participants:
- (4S)-4-hydroxypentanoyl-CoA [(4S)-hydroxypentanoyl-CoA(4−)]: CHEBI:747827; formula C26H40N7O18P3S, charge -4
- ATP [ATP(4−)]: CHEBI:30616; formula C10H12N5O13P3, charge -4; SMILES Nc1ncnc2c1ncn2[C@@H]1O[C@H](COP(=O)([O-])OP(=O)([O-])OP(=O)([O-])[O-])[C@@H](O)[C@H]1O
- (4S)-4-phosphopentanoyl-CoA [(4S)-phosphopentanoyl-CoA(6−)]: CHEBI:747829; formula C26H39N7O21P4S, charge -6
- ADP [ADP(3−)]: CHEBI:456216; formula C10H12N5O10P2, charge -3; SMILES Nc1ncnc2c1ncn2[C@@H]1O[C@H](COP(=O)([O-])OP(=O)([O-])[O-])[C@@H](O)[C@H]1O
- H(+) [hydron]: CHEBI:15378; formula H, charge 1; SMILES [H+]
Status: approved, chemically balanced.

Literature: PMID:39174697, PMID:40537578
